A compound

## Properties
  Formula: C35H60N7O17P3S
  Exact mass: 975.2979
  Mol weight: 975.88

## Reactions
  Tetradecanoyl-CoA + NADH + Oxygen + H+ <=> this compound + NAD+ + 2 H2O (R05321)
  Tetradecanoyl-CoA + NADPH + H+ + Oxygen <=> this compound + NADP+ + 2 H2O (R07216)

## Classification
  Lipids > FA  Fatty acyls > FA07 Fatty esters > FA0705 Fatty acyl CoAs

Name of this compound: (E)-11-Tetradecenoyl-CoA
KEGG compound C06736
Also called: (11E)-Tetradecenoyl-CoA

## Cross-references
  PubChem: 8958
  ChEBI: 15460
  LIPIDMAPS: LMFA07050303
  NIKKAJI: J2.763.875I
